# Itga4-Itgb1-Pxn complex

Organism: Cricetulus griseus
Source: CORUM
Cell line: CHO Cells
Purification: affinity chromatography technologies; coimmunoprecipitation
Reference: PMID 12221126

Since ITGA4, ITGB1 and from chinese hamster were not available in the UniProt databaseat the time of annotation, the orthologous mouse and human proteins were used.

Subunits (3):
- Pxn (paxillin): Paxillin
- Itga4 (integrin subunit alpha 4): Alpha-4 integrin
- Itgb1 (integrin subunit beta 1): Integrin beta-1

Functions: cell migration
